Curated chemical-gene interactions, Comparative Toxicogenomics Database
Organism: Homo sapiens

Interactions in context:
- the compound analog promotes the reaction [Guanosine 5'-O-(3-Thiotriphosphate) results in increased phosphorylation of PLEK protein] (PMID 8928743)

Effects on cell and tissue processes:
- [Oxidopamine results in increased phospholipase D activity] which results in increased abundance of the compound, in Neurons, Cell Line, Tumor (PMID 31247335)
- Ethanol inhibits the reaction [[Guanosine 5'-O-(3-Thiotriphosphate) results in increased positive regulation of phospholipase D activity] which results in increased abundance of the compound], in Blood Platelets (PMID 8928743)
- Ethanol inhibits the reaction [[Tetradecanoylphorbol Acetate results in increased positive regulation of phospholipase D activity] which results in increased abundance of the compound], in Blood Platelets (PMID 8928743)
- [[Guanosine 5'-O-(3-Thiotriphosphate) co-treated with Tetradecanoylphorbol Acetate] results in increased positive regulation of phospholipase D activity] which results in increased abundance of the compound, in Blood Platelets (PMID 8928743)
- Guanosine 5'-O-(3-Thiotriphosphate) promotes the reaction [[Tetradecanoylphorbol Acetate results in increased positive regulation of phospholipase D activity] which results in increased abundance of the compound], in Blood Platelets (PMID 8928743)
- [Guanosine 5'-O-(3-Thiotriphosphate) results in increased positive regulation of phospholipase D activity] which results in increased abundance of the compound, in Blood Platelets (PMID 8928743)
- Tetradecanoylphorbol Acetate promotes the reaction [[Guanosine 5'-O-(3-Thiotriphosphate) results in increased positive regulation of phospholipase D activity] which results in increased abundance of the compound], in Blood Platelets (PMID 8928743)
- [Tetradecanoylphorbol Acetate results in increased positive regulation of phospholipase D activity] which results in increased abundance of the compound, in Blood Platelets (PMID 8928743)
- the compound analog promotes the reaction [Guanosine 5'-O-(3-Thiotriphosphate) results in increased serotonin secretion by platelet], in Blood Platelets (PMID 8928743)

Compound: phosphatidylethanol (MeSH C051521)
